Reaction: Succinyl-CoA + Propanoate <-> Succinate + Propanoyl-CoA (SABIO-RK)

Acetobacter aceti: succinyl-CoA:acetate CoA-transferase (EC 2.8.3.18).
  - Succinyl-CoA + Propanoate => Propanoyl-CoA + Succinate; rate law Substrate inhibition; recombinant; pH 8, 25 °C; Ki(Propanoate) 1.4 M, Km(Propanoate) 0.31 M, concentration(Succinyl-CoA) 0.0002 M, kcat/Km(Propanoate) 210 M^-1 s^-1, kcat 65 s^-1